Fgf12-Nav1.2 complex
Organism: Rattus norvegicus
Source: CORUM 5.0

Subunits:
- Fgf12
- Scn2a